CGAS-STING-TBK1 signaling pathway
Regulation and Function of the cGAS-STING Pathway: Mechanisms, Post-Translational Modifications, and Therapeutic Potential in Immunotherapy. Yuhan Chen, et al. Drug Des Devel Ther. 2025;19(NA). PMC11911240, F1

The cGAS-STING-TBK1 signaling pathway. DNA derived from dead cells, viruses, tumor cells, bacteria, and self-damaged DNA binds to the cytoplasmic DNA sensor cGAS. In the presence of ATP and GTP, cGAS produces the second messenger cGAMP, which then binds to STING on the endoplasmic reticulum. Subsequently, STING undergoes a conformational change and translocates to the Golgi apparatus, where it associates and activates kinases IKK and TPK1, leading to the phosphorylation of NF-κB and IRF3, respectively. Phosphorylated NF-κB and IRF3 translocate to the nucleus, where they initiate transcription and trigger the immune response

Automatic matches of the figure's words to Homo sapiens gene names (unchecked): CGAS, IRF3, RELB, RELA, TBK1
